TSLP

Organism: Homo sapiens
Source: NetPath (Pathway Commons 12)

Steps (the source gives no order):

1. Binding
Participants: TSLP, IL7R
Evidence (PubMed): 10974032

2. Binding
Participants: TSLP, CRLF2
Evidence (PubMed): 10881176, 10974032

3. Binding
Participants: IL7R [cytoplasm], STAT5B
Evidence (PubMed): 20974963

4. Binding
Participants: IL7R [cytoplasm], STAT5A
Evidence (PubMed): 20974963

5. Binding
Participants: IL7R, JAK1
Takes place in: plasma membrane
Evidence (PubMed): 20974963

6. Binding
Participants: TSLP, CRLF2:IL7R
Takes place in: plasma membrane
Where:
  CRLF2:IL7R = complex of CRLF2, IL7R
Evidence (PubMed): 10881176

7. Binding
Participants: CRLF2 [cytoplasm], JAK2
Evidence (PubMed): 10872831, 20974963

8. Transport
Moves between compartments (not named in the source): STAT5B
Evidence (PubMed): 10570284

9. Transport
Moves between compartments (not named in the source): RELA
Evidence (PubMed): 20086239

10. Transport
Moves between compartments (not named in the source): NFKB1
Evidence (PubMed): 20086239

11. Transport
Reaction: RELB [cytoplasm] -> RELB [Nucleus]
Evidence (PubMed): 20086239

12. Transport
Reaction: NFKB2 -> NFKB2 [Nucleus]
Evidence (PubMed): 20086239

13. Transport
Moves between compartments (not named in the source): STAT5A
Evidence (PubMed): 10570284

14. Phosphorylation
Reaction: JAK1 -> JAK1 {O4'-phospho-L-tyrosine at 1034, O4'-phospho-L-tyrosine at 1035} [cytoplasm]

15. Phosphorylation
Reaction: MAPK14 -> MAPK14 {O4'-phospho-L-tyrosine at 182, O-phospho-L-threonine at 180} [Nucleus]

16. Phosphorylation
Reaction: STAT6 -> STAT6 {O4'-phospho-L-tyrosine at 641} [cytoplasm]

17. Phosphorylation
Reaction: STAT3 -> STAT3 {O4'-phospho-L-tyrosine at 705} [cytoplasm]

18. Phosphorylation
Reaction: STAT5B -> STAT5B {O4'-phospho-L-tyrosine at 699} [cytoplasm]

19. Phosphorylation
Reaction: MAPK8 -> MAPK8 {O4'-phospho-L-tyrosine at 185, O-phospho-L-threonine at 183} [cytoplasm]

20. Phosphorylation
Reaction: JAK2 -> JAK2 {O4'-phospho-L-tyrosine at 1008, O4'-phospho-L-tyrosine at 1007} [cytoplasm]

21. Phosphorylation
Reaction: STAT4 -> STAT4 {O4'-phospho-L-tyrosine at 693}
Takes place in: cytoplasm

22. Phosphorylation
Reaction: MAPK1 -> MAPK1 {O4'-phospho-L-tyrosine at 187, O-phospho-L-threonine at 185} [cytoplasm]

23. Phosphorylation
Reaction: RPS6 -> RPS6 {O-phospho-L-serine at 236, O-phospho-L-serine at 235}

24. Phosphorylation
Reaction: NFKBIA -> NFKBIA {phosphorylated} [cytoplasm]

25. Phosphorylation
Reaction: MAPK9 -> MAPK9 {O4'-phospho-L-tyrosine at 185, O-phospho-L-threonine at 183} [cytoplasm]

26. Phosphorylation
Reaction: AKT1 -> AKT1 {O-phospho-L-serine at 473, O-phospho-L-threonine at 308} [cytoplasm]

27. Phosphorylation
Reaction: STAT1 -> STAT1 {O4'-phospho-L-tyrosine at 701} [cytoplasm]

28. Phosphorylation
Reaction: MAPK3 -> MAPK3 {O-phospho-L-threonine at 202, O4'-phospho-L-tyrosine at 204} [cytoplasm]

29. Phosphorylation
Reaction: EIF4EBP1 -> EIF4EBP1 {Thr at 70}

30. Phosphorylation
Reaction: STAT5A -> STAT5A {O4'-phospho-L-tyrosine at 694} [cytoplasm]

Genes (24): AKT1, CRLF2, EIF4EBP1, IL7R, JAK1, JAK2, MAPK1, MAPK14, MAPK3, MAPK8, MAPK9, NFKB1, NFKB2, NFKBIA, RELA, RELB, RPS6, STAT1, STAT3, STAT4, STAT5A, STAT5B, STAT6, TSLP